Pathway: fatty acid biosynthesis
Organism: Saccharopolyspora erythraea (strain ATCC 11635 / DSM 40517 / JCM 4748 / NBRC 13426 / NCIMB 8594 / NRRL 2338)

Class: Lipid metabolism

Member: Acyl carrier protein, gene acpP (SACE_4132), UniProt P11830
  Location: Cytoplasm
  Function: Carrier of the growing fatty acid chain in fatty acid biosynthesis.
  Evidence for the pathway: by sequence model
